A pathway in Mycobacterium tuberculosis.

How the pathway is wired (the order is not curated; it follows the arrows of the diagram):
1. D-allose-6P is converted to D-allulose-6P (catalysed by RpiB)
2. D-allulose-6P leads to Beta-D-fructose-6P (dashed line)
3. Beta-D-fructose-6P is converted to beta-D-fructose -(1,6)PP (catalysed by (pfkA, pfkB))
4. Beta-D-fructose-6P is converted to beta-D-fructose -(1,6)PP (catalysed by fpkA)
5. beta-D-fructose -(1,6)PP is converted to Beta-D-fructose-6P (catalysed by glpX)
6. beta-D-fructose -(1,6)PP is converted to Beta-D-fructose-6P (catalysed by fpkA)
7. D-mannose-6P is converted to Beta-D-fructose-6P (catalysed by manA; rn:R01819)
8. D-mannose-6P is converted to D-Mannose 1-phosphate (catalysed by (pmmA, pmmB); rn:R01818)
9. D-Mannose 1-phosphate is converted to GDP-D-mannose (catalysed by manB; rn:R00885)
10. GDP-D-mannose leads to [N-Glycan biosynthesis] (maplink;33;124; compound; 99)
11. GDP-D-mannose is converted to GDP-4-oxo-6-deoxy -D-mannose (catalysed by gmdA)
12. GDP-4-oxo-6-deoxy -D-mannose is converted to GDP-D-rhamnose (catalysed by gca)
13. GDP-4-oxo-6-deoxy -D-mannose is converted to GDP-L-fucose (catalysed by epiA)
14. GDP-L-fucose leads to L-fucolose-1P (dashed line)
15. L-fucolose-1P is converted to glycerone-P (catalysed by fucA)
16. glycerone-P is converted to glyceraldehyde-3P (catalysed by tpi)
17. glycerone-P is converted to D-fructose-1-P (catalysed by fba)
18. glyceraldehyde-3P is converted to beta-D-fructose -(1,6)PP (catalysed by fba)
19. glyceraldehyde-3P leads to [glycolysis]
20. [glycolysis] leads to Beta-D-fructose-6P
21. D-fructose-1-P is converted to glycerone-P (catalysed by fba)

Members (5): pmmA, pmmB, pfkA, pfkB, rpiB

Compounds: D-mannose-6P (KEGG Compound C00275), Beta-D-fructose-6P (KEGG Compound C05345), GDP-D-mannose (KEGG Compound C00096), D-Mannose 1-phosphate (KEGG Compound C00636), GDP-L-fucose (KEGG Compound C00325), GDP-4-oxo-6-deoxy -D-mannose (KEGG Compound C01222), GDP-D-rhamnose (KEGG Compound C03117), L-fucolose-1P (KEGG Compound C01099), glycerone-P (KEGG Compound C00111), glyceraldehyde-3P (KEGG Compound C00118), beta-D-fructose -(1,6)PP (KEGG Compound C05378), D-fructose-1-P (KEGG Compound C01094), D-allulose-6P (KEGG Compound C18096), D-allose-6P (KEGG Compound C02962)

This is the pathway: Fructose and mannose metabolism
Organism: Mycobacterium tuberculosis. WikiPathways WP1652.
Classified as: fructose and mannose metabolic pathway

Source: KEGG Pathway.

Linked pathways: N-Glycan biosynthesis; glycolysis
Notes on components:
- manA: Original kegg element: gene;26;mtu:Rv3255c
- manB: Original kegg element: gene;27;mtu:Rv3257c mtu:Rv3308
- pmmA: Original kegg element: gene;27;mtu:Rv3257c mtu:Rv3308
- pmmB: Original kegg element: gene;27;mtu:Rv3257c mtu:Rv3308
- gmdA: Original kegg element: gene;27;mtu:Rv3257c mtu:Rv3308
- epiA: Original kegg element: gene;27;mtu:Rv3257c mtu:Rv3308
- gca: Original kegg element: gene;27;mtu:Rv3257c mtu:Rv3308
- fucA: Original kegg element: gene;27;mtu:Rv3257c mtu:Rv3308
- tpi: Original kegg element: gene;27;mtu:Rv3257c mtu:Rv3308
- fba: Original kegg element: gene;27;mtu:Rv3257c mtu:Rv3308
- fpkA: Original kegg element: gene;27;mtu:Rv3257c mtu:Rv3308
- glpX: Original kegg element: gene;27;mtu:Rv3257c mtu:Rv3308
- pfkA: Original kegg element: gene;27;mtu:Rv3257c mtu:Rv3308
- pfkB: Original kegg element: gene;27;mtu:Rv3257c mtu:Rv3308
- RpiB: Original kegg element: gene;27;mtu:Rv3257c mtu:Rv3308
References:
- YOUMANS GP et al. (1953) Studies on the metabolism of Mycobacterium tuberculosis. I. The effect of carbohydrates and alcohols on the growth of Mycobacterium tuberculosis var. hominis. J Bacteriol. PMID 13022637